exopolysaccharide (amylovoran) exporter
KEGG ortholog K16696
Symbol: amsL

Functional classification
  KEGG Orthology (KO) > Brite Hierarchies > Protein families: signaling and cellular processes > Transporters
  Transporters > Other transporters > Electrochemical potential-driven transporters

Cross-references
  COG: COG2244
  TC: 2.A.66.2.8

References
  Bugert P and Geider K. Molecular analysis of the ams operon required for exopolysaccharide synthesis of Erwinia amylovora. Mol Microbiol 15:917-33 (1995) PMID:7596293
